Pathway figure: Stimulation of autophagy by MAC in lung cancer cells
Paper: Upregulation of AMPK by 4‐O‐methylascochlorin promotes autophagy via the HIF‐1α expression. Ji‐Young Seok, et al. J Cell Mol Med. 2018 Dec;22(12):6345-6356. PMC6237564, Figure 7
Candidate Homo sapiens genes, from OCR of the figure and alias matching: TSC2, BNIP3, MTOR

Caption: Schematic model of the stimulation of autophagy by MAC in lung cancer cells. MAC induced autophagosome formation by upregulating LC3‐II and ATG7 via the AMPK/mTORC1 signalling pathway. MAC‐stimulated HIF‐1α enhanced autophagy thought BNIP3 and Beclin1. In addition, MAC‐activated AMPK was related to the upregulation of HIF‐1α expression
